Pathway figure: Current Paradigms of Combination Therapy in Methicillin-Resistant Staphylococcus aureus (MRSA) Bacteremia: Does it Work, Which Combination, and For Which Patients?
Paper: Current Paradigms of Combination Therapy in Methicillin-Resistant Staphylococcus aureus (MRSA) Bacteremia: Does it Work, Which Combination, and For Which Patients?. Warren Rose, et al. Clin Infect Dis. 2021 Dec 15;73(12):2353-2360. PMC8826002, F4

Caption: Conceptual decision pathway for risk stratification and antibiotic therapies for MRSA bacteremia. Abbreviations: CT, computerized tomography; ESRD, end state renal disease; GNR, gram-negative rod; GPC, gram-positive cocci; ICU, intensive care unit; IL, interleukin; IVDA, intravenous drug abuse, MRI, magnetic resonance imaging; MRSA, methicillin-resistant Staphylococcus aureus; SIRS, systemic inflammatory response syndrome; TEE, transesophogeal echocardiogram.
